1,1-ethanediol
Bos taurus, Comparative Toxicogenomics Database, MeSH C041868

Interactions in context:
- CA2 protein affects the metabolism of 1,1-ethanediol (PMID 6430146)
